Relations of Homo sapiens KANSL1L in Comparative Toxicogenomics Database, through Pathway Commons
Gene-to-gene relations here were derived automatically, often by joining two papers through a shared chemical. They need not mean that one gene acts on the other.

KANSL1L has its expression controlled by EGF [PMID 24758408].
KANSL1L is affected by 17beta-estradiol [PMID 24758408, 32622090]; Arsenic [PMID 25304211]; N(alpha)-methyl-L-tryptophan [PMID 31054353]; aflatoxin B1 [PMID 27153756]; all-trans-retinoic acid [PMID 33167477]; aristolochic acid A [PMID 33212167]; belinostat [PMID 27188386]; benzo[a]pyrene [PMID 27901495]; bisphenol A [PMID 29275510, 31601247]; butanal [PMID 26079696]; cyclosporin A [PMID 20106945]; doxorubicin [PMID 29803840]; entinostat [PMID 27188386]; formaldehyde [PMID 23649840]; methylmercury chloride [PMID 28001369]; progesterone [PMID 18070364]; sodium arsenite [PMID 34032870]; sunitinib [PMID 31533062]; thimerosal [PMID 16870260]; valproic acid [PMID 23179753, 24383497, 24935251, 25979313, 27188386, 28001369 and 1 more].